# aklanonic acid methyltransferase
EC 2.1.1.288
Class: Transferases > Transferring one-carbon groups > Methyltransferases
Systematic name: S-adenosyl-L-methionine:aklanonate O-methyltransferase
Also called: DauC; AAMT

## Reaction
  S-adenosyl-L-methionine + aklanonate = S-adenosyl-L-homocysteine + methyl aklanonate

## Reactions in KEGG
  Aklanonate + S-Adenosyl-L-methionine <=> Methyl aklanonate + S-Adenosyl-L-homocysteine (R06680)

## Substrates
  S-adenosyl-L-methionine; aklanonate

## Products
  S-adenosyl-L-homocysteine; methyl aklanonate

## Pathways
  Biosynthesis of type II polyketide products (map01057)
  Metabolic pathways (map01100)
  Biosynthesis of secondary metabolites (map01110)

## Comment
  The enzyme from the Gram-positive bacterium Streptomyces sp. C5 is involved in the biosynthesis of the anthracycline daunorubicin.

## Orthologs
  O-methyltransferase / aklanonic acid methyltransferase (snoaC, dnrC, K15942)

## History
  EC 2.1.1.288 created 2013

## References
  Dickens ML et al. Analysis of clustered genes encoding both early and late steps in daunomycin biosynthesis by Streptomyces sp. strain C5. J Bacteriol 177:536-43 (1995) PMID:7836284
